nitrite reduction (hemoglobin)

Organisms with evidence: Oryza sativa, Synechocystis sp. PCC 6803
Source: PlantCyc 17.0

Steps:
1. Ferrohemoglobins [in] + nitrite [in] + H+ [in] => Ferrihemoglobins [in] + nitric oxide [in] + OH- [in] (EC 1.7.2; RXN-16805)
   enzyme: nitrite reducase [Oryza sativa], encoded by HB1 (Os03g0233900); evidence: PMID 21495624, 22080728. Note: Hemoglobins from plants and cyanobacteria, which are not oxygen transporters, have been shown to catalyze the conversion of nitrite to nitric oxide at rates up to 10-fold higher than animal hemoglobins. These organisms, when under hypoxic conditions, also contain much higher (millimolar) nitrite concentrations (resulting from their assimilatory nitrogen metabolism). These rate constants, along with the relatively high concentrations of nitrite present during hypoxia, suggest that plant and cyanobacterial hemoglobins could serve as anaerobic nitrite reductases in vivo. While the fate of NO is not yet known with certainty, it has been shown that the plant and cyanobacterial enzymes can also reduce hydroxylamine to ammonium, at rates 100-2500 times faster than animal hemoglobins. The authors proposed that during extreme hypoxia plant and cyanobacterial hemoglobins catalyze the sequential reduction of nitrite to ammonium in a series of steps similar to that observed in siroheme containing nitrite/sulfite reductases, including the one-electron reduction of nitrite to NO, the three-electron reduction of NO to hydroxylamine, and the two-electron reduction of hydroxylamine to ammonium.
2. 3 Ferrohemoglobins [in] + nitric oxide [in] + 3 H+ [in] => 3 Ferrihemoglobins [in] + hydroxylamine [in] (EC 1.7.2; RXN-16818)
   no enzyme is linked to this step in the database
3. 2 Ferrohemoglobins [in] + hydroxylamine [in] + 2 H+ [in] => 2 Ferrihemoglobins [in] + ammonium [in] + OH- [in] (EC 1.7.2; RXN-16809)
   enzyme: hydroxylamine reductase [Oryza sativa], encoded by HB1 (Os03g0233900); evidence: PMID 21495624, 22080728. Note: Hemoglobins from plants and cyanobacteria, which are not oxygen transporters, have been shown to catalyze the conversion of nitrite to nitric oxide at rates up to 10-fold higher than animal hemoglobins. These organisms, when under hypoxic conditions, also contain much higher (millimolar) nitrite concentrations (resulting from their assimilatory nitrogen metabolism). These rate constants, along with the relatively high concentrations of nitrite present during hypoxia, suggest that plant and cyanobacterial hemoglobins could serve as anaerobic nitrite reductases in vivo. While the fate of NO is not yet known with certainty, it has been shown that the plant and cyanobacterial enzymes can also reduce hydroxylamine to ammonium, at rates 100-2500 times faster than animal hemoglobins. The authors proposed that during extreme hypoxia plant and cyanobacterial hemoglobins catalyze the sequential reduction of nitrite to ammonium in a series of steps similar to that observed in siroheme containing nitrite/sulfite reductases, including the one-electron reduction of nitrite to NO, the three-electron reduction of NO to hydroxylamine, and the two-electron reduction of hydroxylamine to ammonium.

Genes (1): HB1

Identifier: PWY-7683
Pathway class: Nitrogen Compound Metabolism
Linked pathways: nitrite -> nitrate reduction II (assimilatory)
Expected taxonomic range: Cyanobacteriota; Viridiplantae
References: PMID 21495624, 22080728
